Metabolic pathways of l-tryptophan (a) and l-arginine (b)
Amino Acid Metabolism in Rheumatoid Arthritis: Friend or Foe?. Eleonora Panfili, et al. Biomolecules. 2020 Sep;10(9):1280. PMC7563518, F1

Metabolic pathways of l-tryptophan (a) and l-arginine (b). (a) l-Tryptophan is metabolized by two main pathways, i.e., the kynurenine pathway and the serotonin pathway. The kynurenine pathway (light blue arrow) converts approximately the 99% of ingested l-tryptophan and starts with the transformation of l-tryptophan into N-formylkynurenine by the enzymes indoleamine 2,3-dioxygenase 1 (IDO1), indoleamine 2,3-dioxygenase 2 (IDO2), and tryptophan 2,3-dioxygenase (TDO2). N-Formylkynurenine is rapidly degraded by formamidase to yield l-kynurenine, which is then converted into kynurenic acid, 3-hydroxykynurenine, or anthranilic acid via kynurenine aminotransferase (KATs), kynurenine 3-monooxygenase (KMO), and kynureninase, respectively. 3-hydroxykynurenine is converted into 3-hydroxyanthranilic acid, which is in turn metabolized by 3-hydroxyamino oxidase (3-HAO) into 2-amino-3-carboxymuconate-6-semialdehyde. This metabolite can spontaneously rearrange to form quinolinic acid (QUIN), which is used for the synthesis of nicotinamide adenindinucleotide (NAD+) via quinolinate phosphoribosyltransferase (QPRT). Additional lateral branches of the kynurenine pathway lead to the formation of other terminal products, including xanthurenic acid and cinnabarinic acid. The serotonin pathway (orange arrow) converts approximately the 1% of ingested l-tryptophan and starts with the transformation of l-tryptophan into 5-hydroxytryptophan by two isoforms of the enzyme tryptophan hydroxylase (TPH1 and TPH2). 5-Hydroxytryptophan is sequentially converted into 5-hydroxy-tryptamine (serotonin), N-acetyl-5-hydroxy-tryptamine (N-acetylserotonin), and N-acetyl-5-methoxytryptamine (melatonin) by the enzymes aromatic amino acid decarboxylase (DDC), arylalkylamine N-acetyltransferase (AANAT), and N-acetylserotonin O-methyltransferase (ASMT), respectively. (b) l-Arginine is degraded by two major families of enzymes, i.e., nitric oxide synthases (NOS) and arginases (ARG). NOS exists in three isoforms (NOS1, NOS2, NOS3) and catalyzes the conversion of l-arginine into NO and l-citrulline, which is recycled back into l-arginine by the sequential action of argininosuccinate lyase (ASL) and argininosuccinate synthetase (ASS) (pink arrow). ARG exists in two isoforms (ARG1 and ARG2) and catalyzes the degradation of l-arginine into l-ornithine and urea. l- Ornithine acts as a substrate of ornithine decarboxylase (ODC), ornithine aminotransferase (OAT), and ornithine transcarbamylase (OTC) to yield putrescine, proline, and l-citrulline, respectively. Putrescine is sequentially converted into spermidine and spermine, through the sequential action of spermidine synthase (SDS) and spermine synthase (SMS) (green arrow).

Candidate Homo sapiens genes, from OCR of the figure and alias matching: TDO2, IDO2, IDO1, NOS2, ASL, NOS3, OAT, SDS, SMS
